L-proline biosynthesis in Mycolicibacterium smegmatis (strain ATCC 700084 / mc(2)155) (Mycobacterium smegmatis)

Class: Amino-acid biosynthesis

Sub-pathway: L-glutamate 5-semialdehyde from L-glutamate
Step 1 of 2: Glutamate 5-kinase, gene proB (MSMEG_4621), UniProt A0R148, EC 2.7.2.11
  L-glutamate + ATP = L-glutamyl 5-phosphate + ADP [RHEA:14877]
  Location: Cytoplasm
  Evidence for the pathway: by sequence model
Step 2 of 2: Gamma-glutamyl phosphate reductase, gene proA (MSMEG_4584), UniProt A0R115, EC 1.2.1.41
  L-glutamate 5-semialdehyde + phosphate + NADP(+) = L-glutamyl 5-phosphate + NADPH + H(+) [RHEA:19541]
  Location: Cytoplasm
  Function: Catalyzes the NADPH-dependent reduction of L-glutamate 5-phosphate into L-glutamate 5-semialdehyde and phosphate. The product spontaneously undergoes cyclization to form 1-pyrroline-5-carboxylate.
  Evidence for the pathway: by sequence model
